jasmonoyl-amino acid conjugates biosynthesis I

Organisms with evidence: Arabidopsis thaliana col
Source: MetaCyc

Identifier: PWY-6220
Synonyms: JA-amino acid conjugates biosynthesis; jasmonate-amino acid conjugates biosynthesis; jasmonyl-amino acid conjugates biosynthesis; jasmonoyl-amino acid biosynthesis
Pathway class: Jasmonate Biosynthesis
Part of: superpathway of jasmonoyl-amino acid conjugates biosynthesis
Linked pathways: a jasmonate -> jasmonic acid biosynthesis; (-)-jasmonate -> jasmonic acid biosynthesis
Expected taxonomic range: Viridiplantae
References: PMID 19025383, 10072397, 19349968, 17291501, 9141491, 17085687, 18458331, 9315685, 9733548, 7792259, 15258265, 18247047, 18812165, 9013895, 17637677, 17273867, 17513307, 19377448

Summary:
Jasmonates are an important class of compounds, related to (-)-jasmonate, found throughout the plant kingdom as well as in fungi [PMID 17513307]). These compounds may participate in a number of biological processes including resistance to herbivores and some pathogens, protection against ozone, senescence, and reproductive development (reviewed in [PMID 19025383, 17513307]).

Many different jasmonate precursors and jasmonate derivatives have biological activity, including jasmonyl (JA)-amino acid conjugates. Different species may have a different array of JA-amino acid conjugates, and the biological activity of each compound may differ between species. For example, jasmonyl-isoleucine (JA-Ile) has been shown to have biological activity in a number of different plants, including Arabidopsis thaliana [PMID 15258265, 18247047], Nicotiana attenuata[PMID 17273867, 17085687], Achyranthes bidentata [PMID 18812165], barley [PMID 9315685], tomato [PMID 18458331], rice [PMID 9013895] and others. In Arabidopsis thaliana, JA-Ile promotes the interaction between COI1 (an F-box) protein and the JAZ1 repressor protein. In this manner, JA-Ile is believed to help destabilize the JAZ1 repressor and thereby promote JA-responsive transcription [PMID 17637677]. COI1 and JAZ homologs have been found in other plants, such as tomato, where they also bind in a JA-Ile-dependent manner, [PMID 18458331], indicating that JA-Ile might have a similar function in other plant species.

However, in Polygonum longisetum, a weed commonly found in Japan, a treatment of 100 uM JA-Ile fails to stimulate the normal JA-responsive emissions of volatile sesquiterpenes [Tamogami07]. Other differences in biological activity have been observed across species for many other conjugates including JA-ACC, JA-leucine, and JA-valine.

Additional studies suggest that the specific isomeric forms of the same jasmonate can have very different biological effects. For example, initial studies suggested that (-)-JA-Ile was a biologically active phytohormone [PMID 17291501]. However, later work shows that (+)-7-iso-jasmonoyl-L-isoleucine is the biologically active form of the compound [PMID 19349968]. This compound exists at low levels in most commercial preparations of (-)-jasmonoyl-L-isoleucine and may explain the observed biologically activity originally associated with the (-)-JA-Ile diastereomer. A pure preparation of (-)-JA-Ile does does not promote JAZ/COI1 binding in vitro [PMID 19349968]. Interestingly, the biologically active form, (+)-7-iso-jasmonoyl-L-isoleucine, more closely resembles the potent bacterial phytotoxin coronatine than (-)-jasmonoyl-L-isoleucine does [PMID 19349968, 19377448].

In Arabidopsis, no biological function has been identified yet for JA-Leu, JA-Val, JA-Phe, JA-ACC even though there is evidence that all of these compounds exist in this plant [PMID 15258265]. It is unclear whether these are storage forms of JA or catabolic intermediates. Another important phytohormone, indole-3-acetic acid (IAA), can be conjugated with several amino acids, as shown in the indole-3-acetyl-amide conjugate biosynthesis pathway. Some of these compounds, such as IAA-aspartate are targeted for further breakdown ( [PMID 9733548], (see indole-3-acetate degradation IV), while others, such as, IAA-alanine may serve as storage forms. A family of amido hydrolases can release free, active IAA from some of these "storage" IAA conjugates [PMID 7792259, 10072397]. But, to date, no JA-amido hydrolases (that could release free JA from the amino acid conjugates) have been identified in plants. However, this enzymatic activity has been detected in the fungus, Botryodiplodia theobromae [PMID 9141491]. Further work will be required to determine the metabolic and functional fate of the "inactive" JA-amino acid conjugates identified in Arabidopsis.

In vitro, JAR1 can catalyze the addition of many different amino acids to jasmonate [PMID 15258265, 17291501, 18247047], but in a jar1 mutant background, only the levels of IAA-Ile are reduced suggesting that other enzymes must be responsible for the production of other JA-amino acid conjugates in Arabidopsis thaliana [PMID 15258265].

Reaction steps:
1. a jasmonate + L-phenylalanine + ATP => a jasmonoyl-L-phenylalanine + AMP + diphosphate + H+ (EC 6.3.2.52; RXN-10456)
   no enzyme is linked to this step in the database
2. a jasmonate + L-leucine + ATP => a jasmonoyl-L-leucine + AMP + diphosphate + H+ (EC 6.3.2.52; RXN-10459)
   enzyme: jasmonoyl-leucine synthetase [Nicotiana attenuata], encoded by JAR6 (A4A49_19048), JAR4
   enzyme: jasmonoyl-leucine synthetase, gene not recorded (protein jasmonoyl-amino acid synthetase)
3. a jasmonate + L-valine + ATP => a jasmonoyl-L-valine + AMP + diphosphate + H+ (EC 6.3.2.52; RXN-10457)
   enzyme: jasmonoyl-valine synthetase, gene not recorded (protein jasmonoyl-amino acid synthetase)
   enzyme: jasmonoyl-valine synthetase [Nicotiana attenuata], encoded by JAR6 (A4A49_19048), JAR4
   follows step 1
4. a jasmonate + L-isoleucine + ATP => a jasmonoyl-L-isoleucine + AMP + diphosphate + H+ (EC 6.3.2.52; RXN-10455)
   enzyme: jasmonoyl-isoleucine synthetase, gene not recorded (protein jasmonoyl-amino acid synthetase)
   enzyme: jasmonyl-isoleucine synthetase, gene not recorded (protein jasmonoyl-amino acid synthetase)
   enzyme: jasmonoyl-isoleucine synthetase [Nicotiana attenuata], encoded by JAR6 (A4A49_19048)
   enzyme: jasmonyl-isoleucine synthetase [Nicotiana attenuata], encoded by JAR4
   enzyme: jasmonyl-isoleucine synthetase [Arabidopsis thaliana], encoded by JAR1; located in cytoplasm, vacuole
   follows step 1, 2
5. a jasmonate + 1-aminocyclopropane-1-carboxylate + ATP => a jasmonoyl-1-aminocyclopropane-1 carboxylate + AMP + diphosphate + H+ (EC 6.3.2.52; RXN-10439)
   no enzyme is linked to this step in the database
   follows step 1, 2, 3

Genes (3): JAR6, JAR4, JAR1
